p53 Signaling Network
Signalling map from SPIKE. Organism: Homo sapiens.
This gene encodes tumor protein p53, which responds to diverse cellular stresses to regulate target genes that induce cell cycle arrest, apoptosis, senescence, DNA repair, or changes in metabolism. p53 is a DNA-binding protein containing transcription activation, DNA-binding, and oligomerization domains. It is postulated to bind to a p53-binding site and activate expression of downstream genes that inhibit growth and/or invasion, and thus function as a tumor suppressor. Mutants of p53 that frequently occur in a number of different human cancers fail to bind the consensus DNA binding site, and hence cause the loss of tumor suppressor activity. In its anti-cancer role, p53 works through several mechanisms: (i) It can activate DNA repair proteins when DNA has sustained damage. (ii) It can induce growth arrest by holding the cell cycle at the G1/S regulation point on DNA damage recognition (if it holds the cell here for long enough, the DNA repair proteins will have time to fix the damage and the cell will be allowed to continue the cell cycle.) (iii) It can initiate apoptosis, the programmed cell death, if the DNA damage proves to be irreparable. | ||| | | p53.sbml | |

BCL2A1 inhibits (-) BOK [PMID 12209154]
BCL2A1 inhibits (-) BAK1 [PMID 12209154]
BCL2A1 inhibits (-) BAX [PMID 12209154]
BCL2L1 inhibits (-) BOK [PMID 12209154]
BCL2L1 inhibits (-) BAK1 [PMID 12209154]
BCL2L1 inhibits (-) BAX [PMID 12209154]
BCL2L10 inhibits (-) BOK [PMID 12209154]
BCL2L10 inhibits (-) BAK1 [PMID 12209154]
BCL2L10 inhibits (-) BAX [PMID 12209154]
BCL2L2 inhibits (-) BOK [PMID 12209154]
BCL2L2 inhibits (-) BAK1 [PMID 12209154]
BCL2L2 inhibits (-) BAX [PMID 12209154]
MCL1 inhibits (-) BOK [PMID 12209154]
MCL1 inhibits (-) BAK1 [PMID 12209154]
MCL1 inhibits (-) BAX [PMID 12209154]
BIRC2 inhibits (-) CASP9 by physical interaction [PMID 9545235, 9990849]
BIRC2 inhibits (-) CASP3 by physical interaction [PMID 9384571, 9990849, 12042762]
EGR1 activates (+) CDKN1A by transcription regulation [PMID 12690110]
EGR1 activates (+) TP53 by transcription regulation [PMID 12384981]
XIAP inhibits (-) CASP9 by physical interaction [PMID 11390657, 11927604, 12042762]
XIAP inhibits (-) CASP3 by ubiquitination [PMID 9230442, 9525868, 11447297, 11927604]
ATF2 activates (+) ATF3 by transcription regulation [PMID 12833146]
ATR activates (+) TP53 by phosphorylation. Ser15 Ser18 (Tomimatsu 2007) [PMID 9733514, 9733515, 9843217, 17272272]
BIRC3 inhibits (-) CASP3 by physical interaction [PMID 9384571, 9990849, 12042762]
COP1 inhibits (-) TP53 by ubiquitination [PMID 15492238]
ERCC6 inhibits (-) TP53 by physical interaction. Turogh competing with the eo300 coactivator of p53 on the same site of interaction [PMID 18784753, 19221478]
HUS1 activates (+) PCNA by physical interaction [PMID 11077446]
KAT5 activates (+) TP53 by acetylation [PMID 17188038]
MAPK1 activates (+) TP53 by phosphorylation [PMID 10781582]
MAPK4 activates (+) TP53 by phosphorylation [PMID 10781582]
MAPK6 activates (+) TP53 by phosphorylation [PMID 10781582]
MAPK7 activates (+) TP53 by phosphorylation [PMID 10781582]
MAPKAPK5 activates (+) TP53 by phosphorylation [PMID 17254968, 18568040]
MDM4 inhibits (-) TP53 by physical interaction [PMID 12963717]
MIR125B1 inhibits (-) TP53 by mrna stability [PMID 20542001, 21741842]
MIR125B2 inhibits (-) TP53 by mrna stability [PMID 20542001, 21741842]
MIR504 inhibits (-) TP53 by mrna stability [PMID 20542001, 21741842]
NuA4/Tip60 HAT complex activates (+) TP53 [PMID 18784729]
Protein phosphatase 2A inhibits (-) TP53 by dephosphorylation [PMID 19139122]
Replication Factor C activates (+) PCNA by physical interaction [PMID 14530260]
SIRT1 inhibits (-) TP53 by deacetylation [PMID 17964266]
SWI/SNF activates (+) TP53 [PMID 11950834]
WRAP53 activates (+) TP53 by mrna stability [PMID 19250907, 19571673, 19918835]
xeroderma pigmentosum complementation group E activates (+) XPC by physical interaction [PMID 12944386]
PADI4 inhibits (-) H3C13 [PMID 15339660]
PADI4 inhibits (-) H3C15 [PMID 15339660]
PADI4 inhibits (-) H3-3B [PMID 15339660]
PADI4 inhibits (-) H3-3A [PMID 15339660]
PADI4 inhibits (-) H3C12 [PMID 15339660]
PADI4 inhibits (-) H3C11 [PMID 15339660]
PADI4 inhibits (-) H3C10 [PMID 15339660]
PADI4 inhibits (-) H3C8 [PMID 15339660]
PADI4 inhibits (-) H3C7. Peptidyl arginine deiminase 4 (PADI4) specifically deiminates, arginine residues R2, R8, R17, and R26 in the H3 tail. [PMID 15339660]
PADI4 inhibits (-) H3C6 [PMID 15339660]
PADI4 inhibits (-) H2AC7 [PMID 15339660]
PADI4 inhibits (-) H3C3 [PMID 15339660]
PADI4 inhibits (-) H3C2 [PMID 15339660]
PADI4 inhibits (-) H3C1 [PMID 15339660]
PADI4 inhibits (-) H3C14 [PMID 15339660]
PADI4 inhibits (-) H4C15 by dephosphorylation [PMID 15345777]
PADI4 inhibits (-) H4C14 by dephosphorylation [PMID 15345777]
PADI4 inhibits (-) H4C13 by dephosphorylation [PMID 15345777]
PADI4 inhibits (-) H4C12 by dephosphorylation [PMID 15345777]
PADI4 inhibits (-) H4C11 by dephosphorylation [PMID 15345777]
PADI4 inhibits (-) H4C9 by dephosphorylation [PMID 15345777]
PADI4 inhibits (-) H4C8 by dephosphorylation [PMID 15345777]
PADI4 inhibits (-) H4C5 by dephosphorylation [PMID 15345777]
PADI4 inhibits (-) H4C4 by dephosphorylation [PMID 15345777]
PADI4 inhibits (-) H4C3 by dephosphorylation [PMID 15345777]
PADI4 inhibits (-) H4C2 by dephosphorylation [PMID 15345777]
PADI4 inhibits (-) H4C1 by dephosphorylation [PMID 15345777]
PADI4 inhibits (-) H4C6 by dephosphorylation [PMID 15345777]
PADI4 inhibits (-) H4C16 by dephosphorylation [PMID 15345777]
H3C13 activates (+) TP53BP1 by physical interaction [PMID 16774833]
H3C15 activates (+) TP53BP1 by physical interaction [PMID 16774833]
H3-3B activates (+) TP53BP1 by physical interaction [PMID 16774833]
H3-3A activates (+) TP53BP1 by physical interaction [PMID 16774833]
H3C12 activates (+) TP53BP1 by physical interaction [PMID 16774833]
H3C11 activates (+) TP53BP1 by physical interaction [PMID 16774833]
H3C10 activates (+) TP53BP1 by physical interaction [PMID 16774833]
H3C8 activates (+) TP53BP1 by physical interaction [PMID 16774833]
H3C7 activates (+) TP53BP1 by physical interaction [PMID 16774833]
H3C6 activates (+) TP53BP1 by physical interaction [PMID 16774833]
H2AC7 activates (+) TP53BP1 by physical interaction [PMID 16774833]
H3C3 activates (+) TP53BP1 by physical interaction [PMID 16774833]
H3C2 activates (+) TP53BP1 by physical interaction [PMID 16774833]
H3C1 activates (+) TP53BP1 by physical interaction [PMID 16774833]
H3C14 activates (+) TP53BP1 by physical interaction [PMID 16774833]
H4C15 activates (+) TP53BP1 by physical interaction [PMID 18296440, 19218832]
H4C14 activates (+) TP53BP1 by physical interaction [PMID 18296440, 19218832]
H4C13 activates (+) TP53BP1 by physical interaction [PMID 18296440, 19218832]
H4C12 activates (+) TP53BP1 by physical interaction [PMID 18296440, 19218832]
H4C11 activates (+) TP53BP1 by physical interaction [PMID 18296440, 19218832]
H4C9 activates (+) TP53BP1 by physical interaction [PMID 18296440, 19218832]
H4C8 activates (+) TP53BP1 by physical interaction [PMID 18296440, 19218832]
H4C5 activates (+) TP53BP1 by physical interaction [PMID 18296440, 19218832]
H4C4 activates (+) TP53BP1 by physical interaction [PMID 18296440, 19218832]
H4C3 activates (+) TP53BP1 by physical interaction [PMID 18296440, 19218832]
H4C2 activates (+) TP53BP1 by physical interaction [PMID 18296440, 19218832]
H4C1 activates (+) TP53BP1 by physical interaction [PMID 18296440, 19218832]
H4C6 activates (+) TP53BP1 by physical interaction [PMID 18296440, 19218832]
H4C16 activates (+) TP53BP1 by physical interaction. Found in Drosophila [PMID 18296440, 19218832]
TP53BP1 activates (+) TP53 by physical interaction [PMID 17634560]
ATM activates (+) CHEK2 by phosphorylation. At the beginning of this reaction, 1 molecule of 'ATP', and 1 molecule of 'Chk2' are present. At the end of this reaction, 1 molecule of 'phospho-Chk2', and 1 molecule of 'ADP' are present.

This reaction takes place in the 'nucleus' and  is mediated by the 'kinase activity' of 'phospho-ATM (Ser 1981)'.
Generated from Reactome catalysis kinase_activity_of_phospho_ATM__Ser_1981___nucleoplasm_3 and reaction Phosphorylation and activation of CHK2 by ATM(Phosphorylation_and_activation_of_CHK2_by_ATM) [PMID 9889122, 12773400]
ATM activates (+) TP53 by phosphorylation. Ser15 [PMID 9733514, 9733515, 9843217]
ATM inhibits (-) MDM2 by phosphorylation. Phosphorylation on Mdm2-Ser395 [PMID 10611322, 19816404]
BCL2 inhibits (-) BOK [PMID 12209154]
BCL2 inhibits (-) BAK1 [PMID 12209154]
BCL2 inhibits (-) BAX [PMID 12209154]
DUSP1 inhibits (-) MAPK10 by dephosphorylation [PMID 18508759]
DUSP1 inhibits (-) MAPK9 by dephosphorylation [PMID 18508759]
DUSP1 inhibits (-) MAPK8 by dephosphorylation [PMID 18508759]
MAPK10 activates (+) TP53 by phosphorylation [PMID 11283254]
MAPK9 activates (+) TP53 by phosphorylation [PMID 11283254]
MAPK8 activates (+) TP53 by phosphorylation [PMID 11283254]
RB1 inhibits (-) E2F3 by physical interaction [PMID 20686481]
RB1 inhibits (-) E2F2 by physical interaction [PMID 20686481]
RB1 inhibits (-) E2F1 by physical interaction [PMID 20686481]
E2F3 activates (+) CDKN2A by transcription regulation. Generated from Curie catalysis cre1078 and reaction (re1078) [PMID 11491305, 17912037]
E2F2 activates (+) CDKN2A by transcription regulation. Generated from Curie catalysis cre1042 and reaction ()
CDKN2A- locus encodes 2 diff proteins: p14ARF, p16INK4 [PMID 11491305, 17912037]
E2F1 activates (+) CDKN2A by transcription regulation. Generated from Curie catalysis cre969 and reaction ()

CDKN2A- locus encodes 2 diff proteins: p14ARF, p16INK4 [PMID 11491305, 17912037]
E2F1 activates (+) PPM1D by transcription regulation [PMID 16912047]
CDKN2A inhibits (-) CyclinD-CDK4 by physical interaction [PMID 15459661]
PPM1D inhibits (-) ATM by dephosphorylation [PMID 16949371]
PPM1D inhibits (-) MAPK14 by dephosphorylation [PMID 20093361]
PPM1D inhibits (-) MAPK13 by dephosphorylation [PMID 20093361]
PPM1D inhibits (-) MAPK12 by dephosphorylation [PMID 20093361]
PPM1D inhibits (-) MAPK11 by dephosphorylation [PMID 20093361]
PPM1D inhibits (-) CHEK2 by dephosphorylation [PMID 16936775]
MAPK14 activates (+) TP53 by phosphorylation [PMID 10781582]
MAPK13 activates (+) TP53 by phosphorylation [PMID 10781582]
MAPK12 activates (+) TP53 by phosphorylation [PMID 10781582]
MAPK11 activates (+) TP53 by phosphorylation [PMID 10781582]
CDKN1A inhibits (-) CCND3 by physical interaction [PMID 16328436]
CDKN1A inhibits (-) CycA-Cdk2 by physical interaction [PMID 12383116]
BAX activates (+) APAF1 [PMID 11709054]
APAF1 activates (+) CASP9 by physical interaction [PMID 9488720, 9922454]
CASP9 activates (+) CASP3 by proteolytic processing [PMID 9390557]
BTG2 inhibits (-) CCND1 [PMID 10669755]
CASP3 activates (+) ACIN1 by proteolytic processing [PMID 10490026]
CASP8 activates (+) CASP3 by proteolytic processing [PMID 9765224, 11437602]
DUSP5 inhibits (-) MAPK3 by dephosphorylation [PMID 12944906]
MAPK3 activates (+) TP53 by phosphorylation [PMID 10781582]
TP53 activates (+) PADI4 by transcription regulation [PMID 19843866]
TP53 inhibits (-) BCL2 by transcription regulation [PMID 8205530, 11313951, 19555669]
TP53 activates (+) DUSP1 by transcription regulation [PMID 12890671]
TP53 activates (+) RB1 by transcription regulation. Automated transfer [PMID 18431400]
TP53 activates (+) PPM1D by transcription regulation [PMID 20093361]
TP53 activates (+) CDKN1A by transcription regulation. Extracted automatically from Kegg XML filespath:hsa04110 [PMID 12748190, 19749794, 21163364]
TP53 activates (+) BAX by transcription regulation [PMID 7834749]
TP53 activates (+) APAF1 by transcription regulation [PMID 11389439, 11423996, 11559530]
TP53 activates (+) BTG2 by transcription regulation [PMID 8944033, 10669755]
TP53 activates (+) DUSP5 by transcription regulation [PMID 12944906]
TP53 activates (+) MIR34B by transcription regulation [PMID 18451145]
TP53 activates (+) MIR34C by transcription regulation [PMID 18451145]
TP53 activates (+) MIR34A by transcription regulation [PMID 18451145]
TP53 activates (+) SESN1 by transcription regulation. Automated transfer [PMID 15105503]
TP53 activates (+) SESN3 by transcription regulation [PMID 15105503]
TP53 activates (+) SESN2 by transcription regulation [PMID 15105503]
TP53 activates (+) PCNA by transcription regulation [PMID 7915517]
TP53 activates (+) MSH2 by transcription regulation [PMID 12209975]
TP53 inhibits (-) CDC25C by transcription regulation. Automated transfer [PMID 18431400]
TP53 activates (+) PMS2 by transcription regulation. Automated transfer [PMID 18431400]
TP53 activates (+) MLH1 by transcription regulation [PMID 15781865]
TP53 inhibits (-) RAD51 by transcription regulation [PMID 16322760]
TP53 activates (+) TP63 by transcription regulation [PMID 18431400]
TP53 activates (+) TP73 by transcription regulation [PMID 18431400]
TP53 activates (+) TP53INP1 by transcription regulation [PMID 12067065, 19118006]
TP53 activates (+) BCL6 by transcription regulation [PMID 16249378]
TP53 activates (+) BNIP3L by transcription regulation. Automated transfer [PMID 18431400]
TP53 activates (+) RGCC by transcription regulation. Automated transfer [PMID 18431400]
TP53 activates (+) CASP1 by transcription regulation. Automated transfer [PMID 18431400]
TP53 activates (+) CASP10 by transcription regulation [PMID 14688482]
TP53 activates (+) CASP6 by transcription regulation [PMID 12089322, 18431400]
TP53 activates (+) PMAIP1 by transcription regulation [PMID 10807576]
TP53 activates (+) GADD45A by transcription regulation [PMID 14627995, 15603758, 16990795]
TP53 activates (+) BID by transcription regulation [PMID 12402042, 18431400]
TP53 activates (+) GTSE1 by transcription regulation [PMID 10974554, 12750368]
TP53 inhibits (-) CDC20 by transcription regulation [PMID 19273532]
TP53 activates (+) TP53AIP1 by transcription regulation [PMID 11030628]
TP53 activates (+) MDM2 by transcription regulation [PMID 9260156, 11328884, 15838523, 20624280]
TP53 activates (+) PTEN by transcription regulation. Automated transfer [PMID 18431400]
TP53 activates (+) FBXW7 by transcription regulation [PMID 12824889]
TP53 activates (+) CCNG1 by transcription regulation [PMID 12556559]
TP53 activates (+) DDB2 by transcription regulation [PMID 11971958]
TP53 activates (+) FASLG by transcription regulation [PMID 10969818]
TP53 activates (+) FAS by transcription regulation [PMID 9841917]
TP53 activates (+) PIDD1 by transcription regulation. Automated transfer [PMID 10973264]
TP53 activates (+) BBC3 by transcription regulation [PMID 11463392, 12574499]
TP53 activates (+) TRAF4 by transcription regulation [PMID 12788948]
TP53 activates (+) TIGAR by transcription regulation [PMID 16839880]
TP53 activates (+) RRM2B by transcription regulation [PMID 12565178]
TP53 inhibits (-) IER3 by transcription regulation. Automated transfer [PMID 18431400]
TP53 activates (+) FDXR by transcription regulation [PMID 12370809]
TP53 inhibits (-) HSP90AB1 by transcription regulation. Automated transfer [PMID 18431400]
TP53 activates (+) MIR605 by transcription regulation [PMID 21217645]
TP53 activates (+) ATF3 by transcription regulation. Automated transfer [PMID 18431400]
TP53 activates (+) DAPK1 by transcription regulation [PMID 15608685]
TP53 activates (+) TRIM22 by transcription regulation [PMID 18431400]
TP53 inhibits (-) PRC1 by transcription regulation [PMID 15531928]
PCNA activates (+) chromatin assembly factor 1 by physical interaction [PMID 10648606, 20112283]
TP73 activates (+) TP53INP1 by transcription regulation [PMID 16044147]
TP53AIP1 activates (+) APAF1-CASP9 precursor by indirect [PMID 12019168]
MDM2 inhibits (-) TP53 by physical interaction [PMID 11331603, 19579266, 20639885]
FBXW7 inhibits (-) CCNE1 by ubiquitination [PMID 12824889]
FASLG activates (+) FAS by physical interaction [PMID 9126929, 9228058]
FAS activates (+) FADD by physical interaction [PMID 7536190, 7538907, 8967952]
FADD activates (+) CASP8 by physical interaction [PMID 8681376]
SCF-FBXW7 consists of FBXW7
xeroderma pigmentosum complementation group E consists of DDB1, DDB2

Genes (148): 0003740, ACIN1, APAF1, ATF2, ATF3, ATM, ATR, BAD, BAK1, BAX, BBC3, BCL2, BCL2A1, BCL2L1, BCL2L10, BCL2L11, BCL2L2, BCL6, BID, BIK, BIRC2, BIRC3, BMF, BNIP3, BNIP3L, BOK, BTG2, CASP1, CASP10, CASP3, CASP6, CASP8, CASP9, CCND1, CCND2, CCND3, CCNE1, CCNG1, CDC20, CDC25C, CDKN1A, CDKN2A, CHEK2, COP1, DAPK1, DDB1, DDB2, DUSP1, DUSP5, E2F1, E2F2, E2F3, EGR1, ERCC6, FADD, FAS, FASLG, FBXW7, FDXR, GADD45A, GTSE1, H2AC7, H3-3A, H3-3B, H3C1, H3C10, H3C11, H3C12, H3C13, H3C14, H3C15, H3C2, H3C3, H3C6, H3C7, H3C8, H4C1, H4C11, H4C12, H4C13, H4C14, H4C15, H4C16, H4C2, H4C3, H4C4, H4C5, H4C6, H4C8, H4C9, HRK, HSP90AB1, HUS1, IER3, KAT5, MAPK1, MAPK10, MAPK11, MAPK12, MAPK13, MAPK14, MAPK3, MAPK4, MAPK6, MAPK7, MAPK8, MAPK9, MAPKAPK5, MCL1, MDM2, MDM4, MIR125B1, MIR125B2, MIR34A, MIR34B, MIR34C, MIR504, MIR605, MLH1, MSH2, PADI4, PCNA, PIDD1, PMAIP1, PMS2, PPM1D, PRC1, PTEN, RAD51, RB1, RGCC, RRM2B, SESN1, SESN2, SESN3, SIRT1, TIGAR, TP53, TP53AIP1, TP53BP1, TP53INP1, TP63, TP73, TRAF4, TRIM22, WRAP53, XIAP, XPC